Reactions recorded in ECMDB (Escherichia coli K-12 MG1655)

Adenosine triphosphate + 5-Thymidylic acid <=> ADP + dTDP
Acetyl-[acyl-carrier protein] + Malonyl-[acyl-carrier protein] <=> Acetoacetyl-[acp] + Carbon dioxide + Acyl-carrier protein
Malonyl-CoA + Acyl-carrier protein <=> Coenzyme A + Malonyl-[acyl-carrier protein]
Hydrogen ion + NADPH + UDP-N-Acetyl-3-(1-carboxyvinyl)-D-glucosamine <=> NADP + UDP-N-Acetylmuraminate
Adenosine triphosphate + 2,3,2',3'-Tetrakis(3-hydroxytetradecanoyl)-D-glucosaminyl-1,6-beta-D-glucosamine 1-phosphate <=> ADP + 2,3,2'3'-Tetrakis(3-hydroxytetradecanoyl)-D-glucosaminyl-1,6-beta-D-glucosamine 1,4'-bisphosphate
Chitobiose + Water <=> 2 N-Acetyl-D-glucosamine
4,5-Dihydroorotic acid + Fumaric acid <=> Orotic acid + Succinic acid
L-Glutamine + Water + Phosphoribosyl pyrophosphate <=> L-Glutamate + Pyrophosphate + 5-Phosphoribosylamine
Acetyl-CoA + Adenosine triphosphate + Hydrogen carbonate <=> ADP + Hydrogen ion + Malonyl-CoA + Phosphate
3-Isopropylmalate + NAD => 2-Isopropyl-3-oxosuccinate + Hydrogen ion + NADH
3-Isopropylmalate <=> Isopropylmaleate + Water
alpha-Ketoglutarate + L-Phenylalanine <=> L-Glutamate + Phenylpyruvic acid
Phosphohydroxypyruvic acid + L-Glutamate => alpha-Ketoglutarate + Phosphoserine
6-Phosphonoglucono-D-lactone + Water <=> 6-Phosphogluconic acid + Hydrogen ion
Adenosine triphosphate + b-D-Glucose <=> ADP + beta-D-Glucose 6-phosphate
D-Erythrose 4-phosphate + Water + NAD <=> 4-Phospho-D-erythronate + 2 Hydrogen ion + NADH
Adenosine triphosphate + Coenzyme A + Hydrogen ion + Palmitic acid => Adenosine monophosphate + Palmityl-CoA + Pyrophosphate
ADP-D-Glycero-D-manno-heptose <=> ADP-L-Glycero-D-manno-heptose
Water + PA(16:0/16:0) => 1,2-Diacyl-sn-glycerol (dioctadec-11-enoyl, n-C18:1) + Phosphate (PMID 21988831)
N-Acetylmuramoyl-Ala + Water <=> N-Acetyl-D-muramoate + L-Alanine
Dihydrofolic acid + Hydrogen ion + NADPH <=> NADP + Tetrahydrofolic acid
Flavin Mononucleotide + Hydrogen ion + NADH => FMNH + NAD
L-Malic acid + FAD <=> FADH2 + Oxalacetic acid
Adenosine triphosphate + L-Methionine + tRNA(Met) <=> Adenosine monophosphate + Pyrophosphate + L-Methionyl-tRNA
L-Aspartic acid + Adenosine triphosphate + Citrulline <=> Adenosine monophosphate + Argininosuccinic acid + Hydrogen ion + Pyrophosphate
Oxygen + 4 Fe2+ + 4 Hydrogen ion <=> 4 Fe3+ + 2 Water
Guanosine triphosphate + D-Mannose 1-phosphate <=> Pyrophosphate + Guanosine diphosphate mannose
NAD + Uridine diphosphate glucuronic acid => Carbon dioxide + NADH + UDP-4-Keto-pyranose
undecaprenyl phosphate-4-amino-4-deoxy-L-arabinose + KDO2-Lipid A + 2,3,2'3'-Tetrakis(beta-hydroxymyristoyl)-D-glucosaminyl-1,6-beta-D-glucosamine 1,4'-bisphosphate <=> alpha-Kdo-(2->4)-alpha-Kdo-(2->6)-[4-P-L-Ara4N]-lipid A + Di-trans,poly-cis-undecaprenyl phosphate + Lipid IIA
Adenosine triphosphate + Glycerol <=> ADP + Glycerol 3-phosphate + Hydrogen ion
Adenosine triphosphate + 1,2-Diacyl-sn-glycerol <=> ADP + PA(16:0/16:0)
S-Adenosylmethionine + Protein L-isoaspartate <=> S-Adenosylhomocysteine + Protein L-isoaspartate methyl ester
2-Phospho-4-(cytidine 5'-diphospho)-2-C-methyl-D-erythritol <=> 2-C-Methyl-D-erythritol-2,4-cyclodiphosphate + Cytidine monophosphate
Ethanol + NAD <=> Acetaldehyde + Hydrogen ion + NADH
D-Arabinose 5-phosphate + Water + Phosphoenolpyruvic acid <=> 3-Deoxy-D-manno-octulosonate 8-phosphate + Phosphate
Adenosine triphosphate + L-Glutamine + Water + Uridine triphosphate => ADP + Cytidine triphosphate + L-Glutamate + 2 Hydrogen ion + Phosphate
Acetyl-CoA + Adenosine triphosphate + Hydrogen carbonate <=> ADP + Hydrogen ion + Malonyl-CoA + Phosphate
2,3-Bis(3-hydroxytetradecanoyl)-beta-D-glucosaminyl 1-phosphate + UDP-2,3-Bis(3-hydroxytetradecanoyl)glucosamine <=> Hydrogen ion + 2,3,2',3'-Tetrakis(3-hydroxytetradecanoyl)-D-glucosaminyl-1,6-beta-D-glucosamine 1-phosphate + Uridine 5'-diphosphate
(3R)-3-Hydroxybutanoyl-[acyl-carrier protein] <=> But-2-enoyl-[acyl-carrier protein] + Water
Water + PA(16:0/16:0) => 1,2-Diacyl-sn-glycerol (dioctadecanoyl, n-C18:0) + Phosphate (PMID 21988831)
1-Deoxy-D-xylulose 5-phosphate + Hydrogen ion + NADPH <=> 2-C-Methyl-D-erythritol-4-phosphate + NADP
Farnesyl pyrophosphate + 8 Isopentenyl pyrophosphate <=> di-trans,octa-cis-undecaprenyl diphosphate + 8 Pyrophosphate + Undecaprenyl diphosphate
Uridine triphosphate + [Protein-PII] <=> Pyrophosphate + Uridylyl-[protein-PII]
Adenosine triphosphate + Uridine 5'-diphosphate <=> ADP + Uridine triphosphate
Adenosine triphosphate + L-Lysine + tRNA(Lys) <=> Adenosine monophosphate + Pyrophosphate + L-Lysyl-tRNA
S-Adenosylmethionine <=> S-Adenosylhomocysteine
Adenosine triphosphate + 5'-Phosphoribosyl-N-formylglycineamide + L-Glutamine + Water <=> ADP + Phosphoribosylformylglycineamidine + L-Glutamate + Hydrogen ion + Phosphate
Adenosine triphosphate + L-Glutamine + Water + Xanthylic acid => Adenosine monophosphate + L-Glutamate + Guanosine monophosphate + 2 Hydrogen ion + Pyrophosphate
Water + Inosinic acid + NAD <=> Hydrogen ion + NADH + Xanthylic acid
Adenosine triphosphate + L-Histidine + tRNA(His) <=> Adenosine monophosphate + L-Histidyl-tRNA(His) + Pyrophosphate
[Enzyme]-cysteine + L-Cysteine <=> [Enzyme]-S-sulfanylcysteine + L-Alanine
Water + Myo-inositol 1-phosphate => Inositol + Phosphate
Queuine + 7-Aminomethyl-7-carbaguanine <=> Guanine
S-Adenosylmethionine + rRNA <=> S-Adenosylhomocysteine + rRNA containing N6-methyladenine
Nitrite + Acceptor + Water <=> Nitrate + Reduced acceptor
Nitrite + Acceptor + Water <=> Nitrate + Reduced acceptor
Cyclic pyranopterin monophosphate + 2 Sulfur donor <=> Molybdopterin
alpha-Ketoglutarate + Oxygen + Taurine <=> Aminoacetaldehyde + Carbon dioxide + Hydrogen ion + Sulfite + Succinic acid
4-Amino-5-hydroxymethyl-2-methylpyrimidine + Adenosine triphosphate <=> 4-Amino-2-methyl-5-phosphomethylpyrimidine + ADP + Hydrogen ion + 4-amino-5-phosphonooxymethyl-2-methylpyrimidine
Water + PA(16:0/16:0) => 1,2-Diacyl-sn-glycerol (ditetradec-7-enoyl, n-C14:1) + Phosphate (PMID 21988831)